UDP-N-acetyl-alpha-D-glucosamine biosynthesis in Staphylococcus aureus (strain MW2)

Class: Nucleotide-sugar biosynthesis

Sub-pathway: N-acetyl-alpha-D-glucosamine 1-phosphate from alpha-D-glucosamine 6-phosphate (route II)
Step 2 of 2: Bifunctional protein GlmU, gene glmU (MW0454), UniProt Q8NXZ7, EC 2.7.7.23, 2.3.1.157
  alpha-D-glucosamine 1-phosphate + acetyl-CoA = N-acetyl-alpha-D-glucosamine 1-phosphate + CoA + H(+) [RHEA:13725]
  N-acetyl-alpha-D-glucosamine 1-phosphate + UTP + H(+) = UDP-N-acetyl-alpha-D-glucosamine + diphosphate [RHEA:13509]
  Cofactors: Mg(2+)
  Location: Cytoplasm
  Evidence for the pathway: by sequence model

Sub-pathway: UDP-N-acetyl-alpha-D-glucosamine from N-acetyl-alpha-D-glucosamine 1-phosphate
Step 1 of 1: Bifunctional protein GlmU, gene glmU (MW0454), UniProt Q8NXZ7, EC 2.7.7.23, 2.3.1.157
  alpha-D-glucosamine 1-phosphate + acetyl-CoA = N-acetyl-alpha-D-glucosamine 1-phosphate + CoA + H(+) [RHEA:13725]
  N-acetyl-alpha-D-glucosamine 1-phosphate + UTP + H(+) = UDP-N-acetyl-alpha-D-glucosamine + diphosphate [RHEA:13509]
  Cofactors: Mg(2+)
  Location: Cytoplasm
  Evidence for the pathway: by sequence model
